Organism: Homo sapiens
Source: CORUM
Cell line: Jurkat cells, HuT 78 cells
Purification: gst pull down; western blot
Reference: PMID 15470020

Subunits (3):
- PRKAR2A (protein kinase cAMP-dependent type II regulatory subunit alpha): cAMP-dependent protein kinase type II-alpha regulatory subunit
- AKAP8 (A-kinase anchoring protein 8): A-kinase anchor protein 8
- PDE4A (phosphodiesterase 4A): 3',5'-cyclic-AMP phosphodiesterase 4A

Complex: AKAP8-PDE4A-PRKAR2A complex
The cAMP protein kinase A (PKA) pathway in T cells conveys an inhibitory signal to suppress inflammation. A-kinase anchoring proteins (AKAPs) bind and target PKA to various subcellular locations. AKAPs also bind other signaling molecules such as cyclic nucleotide phosphodiesterases (PDEs) that hydrolyze cAMP in the cell. PDEs are involved in all aspects of cellular regulation, e.g. PDE4 and PDE7 have important roles in T cell activation. Selective PDE inhibitors have been used clinically to combat cancer, depression, inflammatory conditions, asthma, and sexual dysfunction. Inhibitors of PDE4 have been proposed as novel anti-inflammatory agents for T cell-mediated diseases (PMID: 15470020).
Synonyms: AKAP95-PDE4A-PKA complex
Functions: 3',5'-cyclic-AMP phosphodiesterase activity; cAMP-dependent protein kinase activity; protein targeting; protein kinase A signaling; regulation of inflammatory response; regulation of cellular process; protein kinase A binding
Drugs: Rolipram, a PDE4 inhibitor, has been documented to suppress TNF-alpha and IFN-gamma production in animal models of rheumatoid arthritis and has been suggested to have chondroprotective effects. Clinical trials with piclamilast, also a PDE4 inhibitor, induced significant symptom relief in patients with rheumatoid arthritis along with decreased levels of IL-6 and C-reactive protein (PMID: 15470020).
